# Arse, arylsulfatase E (Rattus norvegicus)

Lipid-related gene in the LIPID MAPS Proteome Database (LMP013321). Gene ID 310326. UniProt Q32KK0.

Alternate names: arylsulfatase E; arylsulfatase E (chondrodysplasia punctata 1);
Map Location: 2q25
EC Number: 3.1.6.1
Reactome pathways: Glycosphingolipid metabolism; Metabolism; Metabolism of lipids and lipoproteins; Metabolism of proteins; Post-translational protein modification; PTM: gamma carboxylation, hypusine formation and arylsulfatase activation; Sphingolipid metabolism; The activation of arylsulfatases
GO function: arylsulfatase activity (IEA)
Domains: Alkaline phosphatase-like, alpha/beta/alpha; Alkaline-phosphatase-like, core domain; Sulfatase; Sulfatase, conserved site